TBCD
Organism: Homo sapiens
Identifier: Q9BTW9
Protein name: Tubulin-specific chaperone D

Regulation collected from pathway and interaction resources:
ARL2 (ADP-ribosylation factor-like protein 2) inhibits TBCD [BioGRID, HINT, HPRD, IntAct, SPIKE, Wang; PMID 12912990, 10831612, 18588884, 33961781, 35271311]
AR (Androgen receptor) regulates transcription of TBCD [HTRIdb; PMID 20610535]
Binding partners, no direction known: DEXI [HPRD, SPIKE; PMID 16169070]; SMAD9 [HPRD, SPIKE; PMID 15231748, 16189514]; XRCC6 [HPRD, SPIKE; PMID 16169070]

Intercellular roles and location: intracellular, plasma membrane, tight junction, transmembrane